Caption: The proposed metabolic pathways of phenolic compounds in LPP by B. uniformis, L. rhamnosus and L. plantarum. The compounds framed with a dashed line represented the metabolites that were not verified. B. u, transformation occurred in the B. uniformis culture; L. r, transformation occurred in the L. rhamnosus culture; L. p, transformation occurred in the L. plantarum culture.
Paper: Novel Catabolic Pathway of Quercetin-3-O-Rutinose-7-O-α-L-Rhamnoside by Lactobacillus plantarum GDMCC 1.140: The Direct Fission of C-Ring. Guitao Huang, et al. Front Nutr. 2022;9:849439. PMC8966130, F7
Pathway figure: Novel Catabolic Pathway of Quercetin-3-O-Rutinose-7-O-Alpha-L-Rhamnoside by Lactobacillus plantarum GDMCC 1.140: The Direct Fission of C-Ring
